MNXR107549: trimetaphosphate hydrolase

Reaction: 2 H(+) (MNXM1) + triphosphate (MNXM332) = trimetaphosphate (MNXM3570) + H2O (WATER)
Mass and charge balanced.
Compounds:
- H(+) (MNXM1; mnx:PROTON), H, charge 1, SMILES [H+]
- triphosphate (MNXM332; chebi:18036), O10P3, charge -5, SMILES O=P([O-])([O-])OP(=O)([O-])OP(=O)([O-])[O-]
- trimetaphosphate (MNXM3570; chebi:57801), O9P3, charge -3, SMILES O=P1([O-])OP(=O)([O-])OP(=O)([O-])O1
- H2O (WATER; mnx:WATER), H2O, charge 0, SMILES [H]O[H]
EC numbers: 3.6.1.2 (trimetaphosphatase)

The same reaction in each source database:
- KEGG R02504 (trimetaphosphate hydrolase): Trimetaphosphoric acid + H2O <=> Triphosphate
- MetaCyc TRIMETAPHOSPHATASE-RXN: trimetaphosphate + H2O => triphosphate + H+
- Rhea 11088: trimetaphosphate + H2O = triphosphate + 2 H(+)
- ModelSEED rxn01813 (Trimetaphosphate hydrolase; R02504; inorganic trimetaphosphatase; trimetaphosphatase; trimetaphosphate hydrolase): H2O + Trimetaphosphate = H+ + Triphosphate
